Relations of Homo sapiens LHX4 in Comparative Toxicogenomics Database, through Pathway Commons
Gene-to-gene relations here were derived automatically, often by joining two papers through a shared chemical. They need not mean that one gene acts on the other.

LHX4 has its state changed by ADIPOQ [PMID 19081562, 31614463]; AKR1C3 [PMID 19010312, 20036328, 31614463]; BMP15 [PMID 22366471, 31614463]; BMP2 [PMID 23313114, 31614463]; CGA [PMID 19501113, 20378682, 22451503, 31614463]; CGB3 [PMID 8263139, 18191855, 19368227, 20130263, 22429990, 22461451 and 2 more]; CGB5 [PMID 8263139, 18191855, 19368227, 20130263, 22429990, 22461451 and 2 more]; CGB8 [PMID 8263139, 18191855, 19368227, 20130263, 22429990, 22461451 and 2 more]; COMT [PMID 15288375, 31614463]; CYP19A1 [PMID 9435150, 16024248, 16030167, 16054388, 16569475, 21259292 and 4 more]; CYP1A1 [PMID 31374317, 31614463]; CYP2C19 [PMID 9714305, 31614463]; ESR1 [PMID 16061840, 31614463]; ESRRA [PMID 20351196, 31614463]; FGF8 [PMID 31614463]; FGF9 [PMID 22798350, 31614463]; FSHB [PMID 8263139, 17028438, 18535249, 19081562, 19501113, 22067323 and 12 more]; GDF9 [PMID 22366471, 31614463]; HSD17B1 [PMID 16054388, 18855374, 31614463]; HSD17B12 [PMID 16166196, 17280614, 17641292, 31614463]; HSD17B2 [PMID 16054388, 31614463]; HSD17B4 [PMID 16054388, 31614463]; HSD17B7 [PMID 16054388, 31614463]; IGF1 [PMID 17656051, 19081562, 21239528, 21315524, 22798350, 23152920 and 2 more]; IGF2 [PMID 24055520, 31614463].
LHX4 has its state changed by LHB [PMID 8263139, 19394185, 23433069, 31614463]; NAMPT [PMID 23315983, 31614463]; PRL [PMID 2943108, 12650681, 31614463]; SULT1E1 [PMID 31614463]; TGFB1 [PMID 18635743, 31614463]; TNF [PMID 16030167, 31614463].
LHX4 is affected by 17alpha-ethynylestradiol [PMID 18936297]; 17beta-estradiol [PMID 31614463]; 2,3,7,8-tetrachlorodibenzodioxine [PMID 19520675, 34520756]; DDE [PMID 32892578]; N(alpha)-methyl-L-tryptophan [PMID 31054353]; S-(1,2-dichlorovinyl)-L-cysteine [PMID 35811015]; aflatoxin B1 [PMID 30157460, 32234424]; arsenite(3-) [PMID 23974009]; benzo[a]pyrene [PMID 27901495]; benzo[e]pyrene [PMID 30157460]; bisphenol F [PMID 31601247]; calcitriol [PMID 21592394]; entinostat [PMID 26272509]; fulvestrant [PMID 31601247]; lipopolysaccharide [PMID 35811015]; mercury dibromide [PMID 26272509]; methapyrilene [PMID 30157460]; propanal [PMID 26079696]; silicon dioxide [PMID 25895662]; testosterone [PMID 21592394]; valproic acid [PMID 29154799].
LHX4 is in a complex with AHR.